Curated chemical-gene interactions, Comparative Toxicogenomics Database
Organism: Daphnia magna

The compound results in decreased expression of mRNA:
- BRWD3, RH4, VTG1, VTG2 (PMID 20117838)

The compound results in increased expression of mRNA:
- CPA2, GNB2, TMEM64 (PMID 20117838)

Interactions in context:
- [fluoranthene co-treated with the compound] results in decreased expression of BOP1 mRNA (PMID 20117838)
- fluoranthene inhibits the reaction [the compound results in decreased expression of BRWD3 mRNA] (PMID 20117838)
- [fluoranthene co-treated with the compound] affects the expression of BTF3L4 mRNA (PMID 20117838)
- [fluoranthene co-treated with the compound] results in decreased expression of CCT6A mRNA (PMID 20117838)
- [fluoranthene co-treated with the compound] results in decreased expression of CHT10 mRNA (PMID 20117838)
- [fluoranthene co-treated with the compound] results in decreased expression of CHT5 mRNA (PMID 20117838)
- [fluoranthene co-treated with the compound] results in decreased expression of COX3 mRNA (PMID 20117838)
- the compound inhibits the reaction [fluoranthene results in increased expression of CPA2 mRNA] (PMID 20117838)
- [fluoranthene co-treated with the compound] results in decreased expression of DAP mRNA (PMID 20117838)
- [fluoranthene co-treated with the compound] results in decreased expression of ECD mRNA (PMID 20117838)
- [fluoranthene co-treated with the compound] results in decreased expression of LSM4 mRNA (PMID 20117838)
- [fluoranthene co-treated with the compound] affects the expression of NLE1 mRNA (PMID 20117838)
- [fluoranthene co-treated with the compound] results in decreased expression of ORC1 mRNA (PMID 20117838)
- [fluoranthene co-treated with the compound] results in decreased expression of OVCH2 mRNA (PMID 20117838)
- [fluoranthene co-treated with the compound] affects the expression of PCP mRNA (PMID 20117838)
- [fluoranthene co-treated with the compound] affects the expression of PDIA4 mRNA (PMID 20117838)
- [fluoranthene co-treated with the compound] results in decreased expression of RH4 mRNA (PMID 20117838)
- [fluoranthene co-treated with the compound] results in decreased expression of RNF8 mRNA (PMID 20117838)
- [fluoranthene co-treated with the compound] affects the expression of SESN1 mRNA (PMID 20117838)
- [fluoranthene co-treated with the compound] results in decreased expression of SMPD2 mRNA (PMID 20117838)
- [fluoranthene co-treated with the compound] results in decreased expression of SPZ6 mRNA (PMID 20117838)
- [fluoranthene co-treated with the compound] results in decreased expression of SYBL1 mRNA (PMID 20117838)
- [fluoranthene co-treated with the compound] results in decreased expression of TIMELESS mRNA (PMID 20117838)
- [fluoranthene co-treated with the compound] results in decreased expression of TUSC3 mRNA (PMID 20117838)
- [fluoranthene co-treated with the compound] results in decreased expression of TYMP mRNA (PMID 20117838)
- [fluoranthene co-treated with the compound] results in decreased expression of VTG1 mRNA (PMID 20117838)
- [fluoranthene co-treated with the compound] results in decreased expression of VTG2 mRNA (PMID 20117838)
- [fluoranthene co-treated with the compound] results in decreased expression of WDR18 mRNA (PMID 20117838)
- [fluoranthene co-treated with the compound] results in decreased expression of WDR3 mRNA (PMID 20117838)

Compound: pyrene (MeSH C030984)
